A drug

Properties
* Formula: C13H12N2O2. HCl. H2O
* Exact mass: 282.0771
* Mol weight: 282.72

Efficacy
* Antiasthmatic, Airway hyperreactivity inhibitor, Thromboxane A2 (TXA2) synthase inhibitor

Targets
* TBXAS1 (CYP5A1)

Pathways of the targets
* Arachidonic acid metabolism (hsa00590)
* Platelet activation (hsa04611)

Class
* Blood modifier agent
* DG01950  Antithrombotic agent
* DG01712  Antiplatelet agent
* DG01516  Thromboxane A2 synthase inhibitor

Name of this drug: Ozagrel hydrochloride hydrate (JAN)
KEGG drug D01683
Also called: Ozagrel hydrochloride; Domenan (TN)

Classification
* Therapeutic category of drugs in Japan > 4  Agents affecting cellular function > 44  Allergic agents > 449  Miscellaneous > 4490  Miscellaneous
* Drug groups > Blood modifier agent > DG01950  Antithrombotic agent > DG01712  Antiplatelet agent > DG01516  Thromboxane A2 synthase inhibitor > DG01256  Ozagrel
* Target-based classification of drugs > Enzymes > Isomerases (EC5) > Thromboxane-A synthase > TBXAS1 (CYP5A1)

Comment
* Therapeutic category: 4490
* Chemical structure group: DG01256
* Product (DG01256): D01683<JP> D01684<JP>

Cross-references
* PubChem: 7848746
* LigandBox: D01683
